Caption: mAKAPβ coordinates hypertrophic signaling leading to cardiac gene remodeling. mAKAPβ is predominantly localized at the cardiomyocyte outer nuclear membrane through interaction with nesprin-1α. β-AR stimulation will result in the production of cAMP through Gs-coupled activation of mAKAPβ-bound adenylyl cyclase (AC5), likely present on transverse tubules adjacent to the nucleus. cAMP synthesis promotes mAKAP-bound PKA activation, leading to the phosphorylation of multiple substrates, including the RyR2, acting to potentiate Ca2+-induced RyR2 Ca2+ release. Local Ca2+ may activate mAKAP-associated PP2B (calcineurin Aβ), which will dephosphorylate the transcription factor NFATc, resulting in NFATc nuclear translocation and hypertrophic gene expression. cAMP metabolism is tightly regulated by the mAKAP signaling complex. PKA phosphorylates both AC5 and PDE4D3, inhibiting local cAMP production and increasing cAMP degradation, respectively. PKA also phosphorylates and stimulates PP2A, opposing PKA phosphorylation of PDE4D3, leading to greater, longer lasting cAMP signals. ERK5 will also phosphorylate and inhibit PDE4D3, thereby promoting PKA activity. α1-Adrenergic and gp130/leukemia inhibitory factor receptor (LIF-R) stimulation will result in MEK5 and ERK5 activation through a JAK/STAT/Ras/Raf pathway. Other substrates for mAKAPβ-associated ERK5 have not yet been identified. For simplicity, only a single mAKAP molecule is depicted.
Paper: A-Kinase Anchoring Proteins That Regulate Cardiac Remodeling. Graeme K. Carnegie, et al. J Cardiovasc Pharmacol. ;58(5):451-458. PMC3475412, FIGURE 3
Pathway figure: mAKAPB coordinates hypertrophic signaling leading to cardiac gene remodeling
